EC 1.3.1.124: 2,4-dienoyl-CoA reductase [(3E)-enoyl-CoA-producing] (BRENDA) (part 1 of 2)
Synonyms: 2,4-dienoyl coenzyme A reductase, 2,4-dienoyl-CoA reductase, 4-enoyl-CoA reductase, DCR, DECR, DECR1, DECR2, DELTA2,DELTA4-dienoyl-CoA reductase, More, SPS19
MetaCyc pathways: 10-cis-heptadecenoyl-CoA degradation (yeast); 10-trans-heptadecenoyl-CoA degradation (reductase-dependent, yeast); fatty acid beta-oxidation IV (unsaturated, even number); fatty acid beta-oxidation V (unsaturated, odd number, di-isomerase-dependent); oleate beta-oxidation (reductase-dependent, yeast)

Protein:
- Rattus norvegicus, Bos taurus, Homo sapiens, Mus musculus, Saccharomyces cerevisiae, Yarrowia lipolytica, Candida tropicalis [Clejan 1986, Kunau 1978, Kunau 1981, Koivuranta 1994, Fillgrove 1999, Geisbrecht 1999a, Yu 2005, Alphey 2005, Robert 2005, Hiltunen 1993, Hiltunen 1991, Miinalainen 2009, Satoh 2013, Li 2013, Fillgrove 2001, Dommes 1982, Yokota 1993, Mizugaki 1985, Dommes 1983]
- Wistar; Rattus norvegicus, Rattus norvegicus Wistar [Hiltunen 1981]
- Wistar Imamichi, male; Rattus norvegicus [Mizugaki 1996]
- Wistar, male; Rattus norvegicus [Borrebaek 1980a, Borrebaek 1980b]
- Wistar, male albino; Rattus norvegicus [Osmundsen 1982]
- female; Rattus norvegicus [Dommes 1981]
- female, in the neonatal period; Homo sapiens [Roe 1990]
- DECR1 (Q16698); Homo sapiens [Gurvitz 1999, Blomme 2020, Chu 2003]
- Decr1 (Q64591); Rattus norvegicus [Hakkola 1993]
- Decr1 (Q9CQ62) (Decr1 (Q9CQ62): isoform Decr1); Mus musculus [Maekelae 2019]
- DECR2 (Q9NUI1); Homo sapiens [De Nys 2001]
- Decr2 (Q9WV68); Mus musculus [Geisbrecht 1999b]
- Decr2 (Q9Z2M4) (isoform Decr2); Rattus norvegicus [Luthria 1995, Kimura 1984]
- SPS19 (P32573); Saccharomyces cerevisiae [Gurvitz 1997a, Gurvitz 1997b]

Reaction and mechanism:
- a (2E)-2-enoyl-CoA + NADP+ = a (2E,4E)-2,4-dienoyl-CoA + NADPH + H+ (reaction mechanism, E276 is the proton donor in catalysis); Homo sapiens [Yu 2005]
- a (2E)-2-enoyl-CoA + NADP+ = a (2E,4E)-2,4-dienoyl-CoA + NADPH + H+ (reaction mechanism, enzyme-ligand interactions in a distinctive short-chain reductase active site, catalytic site structure, stabilization of the dienolate reaction intermediate by Tyr199 and Asn148, and NADP+, overview); Homo sapiens [Alphey 2005]

Natural substrates and products:
- 2,4-dienoyl-CoA reductase as an auxiliary enzyme in the mitochondrial beta-oxidation of unsaturated fatty acids; Mus musculus [Miinalainen 2009]
- DECR may also play a role in the degradation of fatty acids containing odd-numbered double bonds because the intermediate 2,5-dienoyl-CoA may be isomerized by enoyl-CoA isomerase to 3,5-dienoyl-CoA and then converted to 2,4-dienoyl-CoA by a specific delta3,5,delta2,4-dienoyl-CoA isomerase; Mus musculus [Miinalainen 2009]
- enzyme is the key enzyme of beta-oxidation of unsaturated fatty acid in mitochondria and to a lesser extent in peroxisomes, three accessory proteins are involved in the pathway; Homo sapiens [Alphey 2005]
- in eukaryotes, double bonds in even-numbered positions are reduced by an NADPH-dependent 2,4-dienoyl-CoA reductase to 3-enoyl-CoA, which is then isomerized by enoyl-CoA isomerase to trans-2-enoyl-CoA, suitable for further oxidation; Mus musculus [Miinalainen 2009]
- key enzyme in the beta-oxidation of unsaturated fatty acids, naturally occuring lethal enzyme deficiency; Homo sapiens [Yu 2005]
- (2E,4E)-2,4-decadienoyl-CoA + NADPH + H+ -> (3E)-3-decaenoyl-CoA + NADP+; Yarrowia lipolytica [Mizugaki 1985]
- (2E,4E)-2,4-octadienoyl-CoA + NADPH + H+ -> (3E)-3-octaenoyl-CoA + NADP+; Yarrowia lipolytica [Mizugaki 1985]
- (2E,4Z)-2,4-decadienoyl-CoA + NADPH + H+ -> (3E)-3-decaenoyl-CoA + NADP+ (preferred over substrate (2E,4E)-2,4-decadienoyl-CoA); Yarrowia lipolytica [Mizugaki 1985]
- 2-cis,4-cis/trans-dienoyl-CoA + NADPH + H+ -> 3-trans-enoyl-CoA + NADP+; Rattus norvegicus [Hiltunen 1991]
- 2-trans,4-cis-decadienoylcarnitine + ? -> ? (abnormal unsaturated fatty acid oxidation); Homo sapiens [Roe 1990]
- trans-2,3-didehydroacyl-CoA + NADP+ -> trans,trans-2,3,4,5-tetradehydroacyl-CoA + NADPH + H+; Mus musculus [Li 2013]
- trans-trans-2,4-hexadienoyl-CoA + NADPH <=> trans-3-hexenoyl-CoA + NADP+; Homo sapiens [Alphey 2005]

Substrates and products:
- products are DELTA3-enoyl-CoAs but not Delta2-enoyl-CoAs; Mus musculus [Geisbrecht 1999b]
- the 3',5'-ADP moiety of 2,4-dienoyl-CoA thioesters contributes a substantial part to the binding of these compounds to 2,4-dienoyl-CoA reductases; Bos taurus [Dommes 1982]
- (2E,4E)-2,4-decadienoyl-CoA + NADPH + H+ -> (3E)-3-decaenoyl-CoA + NADP+; Rattus norvegicus, Candida tropicalis [Kimura 1984, Dommes 1983]
- (2E,4E)-2,4-decadienoyl-CoA + NADPH + H+ -> (3E)-deca-3-enoyl-CoA + NADP+ (preferred substrate); Homo sapiens, Mus musculus [De Nys 2001, Geisbrecht 1999b, Chu 2003]
- (2E,4E)-2,4-hexadienoyl-CoA + NADPH + H+ -> (3E)-3-hexenoyl-CoA + NADP+; Saccharomyces cerevisiae [Gurvitz 1997a]
- (2E,4E)-2,4-hexadienoyl-CoA + NADPH + H+ -> (3E)-hexa-3-enoyl-CoA + NADP+; Homo sapiens, Mus musculus [De Nys 2001, Geisbrecht 1999b, Chu 2003]
- (2E,4E)-2,4-octadienoyl-CoA + NADPH + H+ -> (3E)-3-octaenoyl-CoA + NADP+; Rattus norvegicus [Kimura 1984]
- (2E,4E)-hexa-2,4-dienoyl-CoA + NADPH + H+ -> (3E)-hex-3-enoyl-CoA + NADP+; Rattus norvegicus [Hiltunen 1991, Fillgrove 2001]
- (2E,4Z)-2,4-decadienoyl-CoA + NADPH + H+ -> (3E)-3-decaenoyl-CoA + NADP+; Candida tropicalis [Dommes 1983]
- 2,4,7,10,13,16,19-docosaheptaenoyl-CoA + NADPH + H+ -> (3E)-3,7,10,13,16,19-docosahexaenoyl-CoA + NADP+; Homo sapiens, Mus musculus [De Nys 2001, Geisbrecht 1999b]
- 2,4,7,10,13,16,19-docosaheptaenoyl-CoA + NADPH -> ? (assay contains additionally 0.06% Triton X-100); Mus musculus [Geisbrecht 1999a]
- 2,4-hexadienoyl-CoA + NADPH -> trans-3-hexenoyl-CoA + NADP+; Rattus norvegicus [Borrebaek 1980a, Borrebaek 1980b]
- 2-fluoro-trans-trans-2,4-octadienoyl-CoA + NADPH -> 2-fluoro-trans-3-octenoyl-CoA + NADP+ (substrate analogue, recombinant enzyme, reaction mechanism); Homo sapiens [Yu 2005]
- 2-trans,4-cis-decadienoyl-CoA + NADPH -> 3-trans-decenoyl-CoA + NADP+; Bos taurus, Homo sapiens, Rattus norvegicus [Kunau 1981, Roe 1990, Mizugaki 1996]
- 2-trans,4-cis-decadienoyl-CoA + NADPH -> 3-trans-decenoyl-CoA + NADP+ (product: stereochemistry not determined); Rattus norvegicus [Dommes 1981]
- 2-trans,4-trans-decadienoyl-CoA + NADPH -> 3-decenoyl-CoA + NADP+; Bos taurus, Homo sapiens, Rattus norvegicus [Kunau 1978, Roe 1990, Fillgrove 1999]
- 2-trans,4-trans-hexadienoyl-CoA + NADPH => ?; Bos taurus, Rattus norvegicus [Kunau 1978, Fillgrove 1999]
- 5-methyl-trans-trans-2,4-hexadienoyl-CoA + NADPH -> 5-methyl-trans-3-hexenoyl-CoA + NADP+ (substrate analogue, recombinant enzyme); Homo sapiens [Yu 2005]
- 5-phenyl-(2E,4E)-2,4-pentadienoyl-CoA + NADPH + H+ -> 5-phenyl-(3E)-penta-3-enoyl-CoA + NADP+; Rattus norvegicus [Fillgrove 2001]
- pent-2,4-dienoyl-CoA + NADPH -> ?; Rattus norvegicus [Borrebaek 1980a]
- trans, trans-2,4-decadienoyl-CoA + NADPH + H+ -> trans-deca-3-enoyl-CoA + NADP+; Bos taurus [Dommes 1982]
- trans-trans-2,4-hexadienoyl-CoA + NADPH -> trans-3-hexenoyl-CoA + NADP+ (reaction mechanism); Homo sapiens [Yu 2005]
- trans-trans-2,4-hexadienoyl-CoA + NADPH <=> trans-3-hexenoyl-CoA + NADP+ (substrate binding mechanism and structure); Homo sapiens [Alphey 2005]

Cofactors:
- no cofactor: NADH; Candida tropicalis [Dommes 1983]
- NADP+; Mus musculus [Li 2013]
- NADP+ (binding mechanism and structure); Homo sapiens [Alphey 2005]
- NADPH; Rattus norvegicus, Bos taurus, Homo sapiens, Mus musculus, Candida tropicalis [Clejan 1986, Osmundsen 1982, Dommes 1981, Kunau 1978, Kunau 1981, Roe 1990, Fillgrove 1999, Geisbrecht 1999a, Yu 2005, Miinalainen 2009, Dommes 1982, Dommes 1983, Geisbrecht 1999b]
- NADPH (binding mechanism and structure); Homo sapiens [Alphey 2005]
- NADPH (not NADH); Rattus norvegicus [Hiltunen 1981]

Activators (+):
- BSA (2-3fold incrase in activity in presence of BSA); Yarrowia lipolytica [Mizugaki 1985]
- BSA (activation, optimum concentration 0.5-1 mg/ml); Rattus norvegicus [Kimura 1984]
- Clofibrate; Rattus norvegicus [Dommes 1981, Mizugaki 1996, Hiltunen 1991]
- Clofibrate (4-7fold increase); Rattus norvegicus [Borrebaek 1980b]
- Clofibrate (ethyl alpha-(p-chlorophenoxy)isobutyrate, activation ATP-stimulated); Rattus norvegicus [Osmundsen 1982]

Inhibitors (-):
- 3-furan-2-yl-acrylyl-CoA (competitive, substrate analogue); Homo sapiens [Yu 2005]
- lysine (slight inhibition); Homo sapiens [Roe 1990]
- pent-4-enoate (inhibitory effect alleviated by clofibrate); Rattus norvegicus [Hiltunen 1991]

KM:
- 0.00046 mM for 2-trans,4-trans-hexadienoyl-CoA; Rattus norvegicus [Fillgrove 1999]
- 0.0025 mM for NADPH; Rattus norvegicus [Fillgrove 1999]
- 0.0045 mM for trans-trans-2,4-hexadienoyl-CoA (recombinant His-tagged mutant D300A, pH 6.0, 22°C); Homo sapiens [Yu 2005]
- 0.006 mM for (2E,4E)-2,4-decadienoyl-CoA (presence of 0.1% albumin, pH 7.4, 30°C); Homo sapiens [De Nys 2001]
- 0.006 mM for 2,4-decadienoyl-CoA; Mus musculus [Geisbrecht 1999a]
- 0.0062 mM for (2E,4E)-2,4-decadienoyl-CoA (pH 6.0, 23°C); Homo sapiens [Chu 2003]
- 0.0065 mM for 2-fluoro-trans-trans-2,4-octadienoyl-CoA (recombinant His-tagged truncated wild-type enzyme, pH 6.0, 22°C); Homo sapiens [Yu 2005]
- 0.008 mM for NADPH (recombinant His-tagged truncated wild-type enzyme, pH 6.0, 22°C); Homo sapiens [Yu 2005]
- 0.014 mM for NADPH (recombinant His-tagged mutant E227A, pH 6.0, 22°C); Homo sapiens [Yu 2005]
- 0.014 mM for trans-trans-2,4-hexadienoyl-CoA (recombinant His-tagged truncated wild-type enzyme, pH 6.0, 22°C); Homo sapiens [Yu 2005]
- 0.0154 mM for (2E,4E)-2,4-decadienoyl-CoA (pH 7.4, 25°C); Rattus norvegicus [Kimura 1984]
- 0.0158 mM for (2E,4E)-2,4-octadienoyl-CoA (pH 7.4, 25°C); Rattus norvegicus [Kimura 1984]
- 0.016 mM for 5-methyl-trans-trans-2,4-hexadienoyl-CoA (recombinant His-tagged truncated wild-type enzyme, pH 6.0, 22°C); Homo sapiens [Yu 2005]
- 0.0265 mM for (2E,4E)-2,4-hexadienoyl-CoA (pH 6.0, 23°C); Homo sapiens [Chu 2003]
- 0.032 mM for NADPH (pH 7.4, 25°C); Rattus norvegicus [Kimura 1984]
- 0.041 mM for trans-trans-2,4-hexadienoyl-CoA (recombinant His-tagged mutant E227A, pH 6.0, 22°C); Homo sapiens [Yu 2005]
- 0.059 mM for (2E,4E)-2,4-hexadienoyl-CoA (presence of 0.1% albumin, pH 7.4, 30°C); Homo sapiens [De Nys 2001]
- 0.0605 mM for NADPH (pH 6.0, 23°C); Homo sapiens [Chu 2003]
- 0.067 mM for trans-trans-2,4-hexadienoyl-CoA (recombinant His-tagged mutant E276A, pH 6.0, 22°C); Homo sapiens [Yu 2005]
- 0.102 mM for 2,4,7,10,13,16,19-docosaheptaenoyl-CoA (absence of albumin, pH 7.4, 30°C); Homo sapiens [De Nys 2001]
- 0.108 mM for 2-trans,4-trans-hexadienoyl-CoA; Mus musculus [Geisbrecht 1999a]
- 0.131 mM for NADPH (recombinant His-tagged mutant E276A, pH 6.0, 22°C); Homo sapiens [Yu 2005]
- 0.154 mM for trans-trans-2,4-hexadienoyl-CoA (recombinant His-tagged mutant E154A, pH 6.0, 22°C); Homo sapiens [Yu 2005]
- 0.155 mM for 2,4,7,10,13,16,19-docosaheptaenoyl-CoA; Mus musculus [Geisbrecht 1999a]
- 0.195 mM for NADPH (recombinant His-tagged mutant D300A, pH 6.0, 22°C); Homo sapiens [Yu 2005]
- 0.215 mM for NADPH (recombinant His-tagged mutant E154A, pH 6.0, 22°C); Homo sapiens [Yu 2005]

kcat:
- 2.1 s-1 for 2-trans,4-trans-hexadienoyl-CoA; Rattus norvegicus [Fillgrove 1999]

Specific activity:
- Decr-/- mice show decreased blood glucose and elevated non-esterified fatty acids concentrations after fasting in comparison to wild type mice; Mus musculus [Miinalainen 2009]
- analysis of liver fatty acids after the mice are fasted for 24 h indicates that fasting has a minor effect on the lipid content of wild type liver, with an overall increase of 29% in the concentration of fatty acids, in Decr-/- mice, the overall concentration of fatty acids increases by 108% after fasting; Mus musculus [Miinalainen 2009]
- fasting increases the total concentration of acylcarnitines by 2fold in wild type mice (567 nM), in Decr-/- mice, a markedly higher 9fold increase is observed (2150 nM); Mus musculus [Miinalainen 2009]
- immunoblotting of mitochondrial extracts from liver, muscle and heart with an antibody against human DECR reveals a detectable signal from wild type mice, whereas no signal can be detected for homozygous null mutant mice; Mus musculus [Miinalainen 2009]
- in Decr-/- mice, the overall concentration of fatty acids increases by 108% after fasting, the most profound changes between fasted wild type and Decr-/- mice are observed for the levels of palmitoleic acid (C16:1), oleic acid, linolenic acid (C18:3) and linoleic acid, which are 2.5- to 3.8fold higher in Decr-/- mice, in comparison to the fed state, the concentrations of monounsaturated fatty acids and polyunsaturated fatty acids increase by 288% and 254%, respectively; Mus musculus [Miinalainen 2009]
- mitochondrial 2,4-dienoyl-CoA reductase activity in mice is indispensable for the complete oxidation of (poly)unsaturated fatty acids and for adaptation to metabolic stress; Mus musculus [Miinalainen 2009]
- mitochondrial 2,4-dienoyl-CoA reductase deficiency in mice results in severe hypoglycemia with stress intolerance and unimpaired ketogenesis; Mus musculus [Miinalainen 2009]
- 0.00281 µmol/min/mg (4-cis-decenoyl-CoA, NADPH, protein fraction virtually free of 2-enoyl-CoA reductase activity); Bos taurus [Kunau 1978]
- 0.003 µmol/min/mg (2-trans,4-trans-decadienoyl-CoA, NADPH, muscle); Homo sapiens [Roe 1990]
- 0.0046 µmol/min/mg (2-trans,4-cis-decadienoyl-CoA, NADPH, muscle); Homo sapiens [Roe 1990]
- 0.0084 µmol/min/mg (2-trans,4-trans-decadienoyl-CoA, NADPH, liver); Homo sapiens [Roe 1990]
- 0.00882 µmol/min/mg (2-trans,4-trans-hexadienoyl-CoA, NADPH, protein fraction virtually free of 2-enoyl-CoA reductase activity); Bos taurus [Kunau 1978]
- 0.0124 µmol/min/mg (trans-2-trans-4-hexedienoyl-CoA as a substrate); Rattus norvegicus [Hiltunen 1991]
- 0.013 µmol/min/mg (2-trans,4-cis-decadienoyl-CoA, NADPH, liver); Homo sapiens [Roe 1990]
- 0.0274 µmol/min/mg (hexa-2,4-dienoyl-CoA, NADPH, normally fed); Rattus norvegicus [Borrebaek 1980a]
- 0.0331 µmol/min/mg (trans-2-trans-4-hexedienoyl-CoA as a substrate, clofibrate-treated); Rattus norvegicus [Hiltunen 1991]
- 0.0394 µmol/min/mg (hexa-2,4-dienoyl-CoA, NADPH, fed soy-bean oil); Rattus norvegicus [Borrebaek 1980a]
- 0.0461 µmol/min/mg (pent-2,4-dienoyl-CoA, NADPH, fed partially hydrogenated marine oils); Rattus norvegicus [Borrebaek 1980a]
- 0.0605 µmol/min/mg (hexa-2,4-dienoyl-CoA, NADPH, fed partially hydrogenated marine oils); Rattus norvegicus [Borrebaek 1980a]
- 0.0895 µmol/min/mg (pent-2,4-dienoyl-CoA, NADPH, fed partially hydrogenated marine oils); Rattus norvegicus [Borrebaek 1980a]
- 0.5 µmol/min/mg (reductase activity for wild-type and Decr-/- mice, the observed residual activity represents the activity of mitochondrial 2-enoyl thioester reductase, which functions in mitochondrial fatty acid synthesis and can also reduce 2,4-hexadienoyl-CoA in vitro); Mus musculus [Miinalainen 2009]
- 1.79 µmol/min/mg (pH 7.4, 23°C); Saccharomyces cerevisiae [Gurvitz 1997a]
- 2.2 µmol/min/mg (reductase activity measured in liver mitochondrial extract); Mus musculus [Miinalainen 2009]
- 2.6 µmol/min/mg (reductase activity measured in muscle mitochondrial extract); Mus musculus [Miinalainen 2009]
- 2.8 µmol/min/mg (substrate (2E,4E)-2,4-octadienoyl-CoA, pH 6.5, 25°C); Yarrowia lipolytica [Mizugaki 1985]
- 20 µmol/min/mg (2-trans,4-trans-decadienoyl-CoA, NADPH); Mus musculus [Geisbrecht 1999a]
- 4.1 µmol/min/mg (2-trans,4-trans-decadienoyl-CoA, NADPH); Rattus norvegicus [Fillgrove 1999]
- 7.21 µmol/min/mg (pH 6.0, 23°C); Homo sapiens [Chu 2003]

Function:
- malfunction (cold intolerance of Decr-/- mice is due to failure in maintaining appropriate heat production at least partly due to failure of brown adipose tissue (BAT) thermogenesis); Mus musculus [Maekelae 2019]
- malfunction (enzyme (DECR1) knockout induces ER stress and sensitises castration-resistant prostate cancer cells to ferroptosis. In vivo, DECR1 deletion impairs lipid metabolism and reduces tumour growth of castration-resistant prostate cancer, emphasizing the importance of DECR1 in the development of treatment resistance); Homo sapiens [Blomme 2020]
- metabolism (key enzyme required for beta-oxidation of polyunsaturated fatty acids); Mus musculus [Maekelae 2019]
- physiological function (DECR1 participates in redox homeostasis by controlling the balance between saturated and unsaturated phospholipids. DECR1 knockout induces ER stress and sensitizes castration-resistant prostate cancer cells to ferroptosis. In vivo, DECR1 deletion impairs lipid metabolism and reduces castration-resistant prostate cancer tumor growth); Homo sapiens [Blomme 2020]
- physiological function (SPS19 is induced during sporulation in diploids. Under oleate induction conditions, SPS19 is transcribed via an oleate response element (ORE) independently of ploidy or sporulation.The SPS19 ORE is the binding target of the Pip2p and Oaf1p transcription factors); Saccharomyces cerevisiae [Gurvitz 1997b]
- physiological function (an SPS19 deleted strain is unable to utilize petroselineate (cis-C18:1(6)) as the sole carbon source, but remains viable on oleate (cis-C18:1(9)). SPS19 is dispensable for growth and sporulation on solid acetate and oleate media, but is essential for these processes to occur on petroselineate); Saccharomyces cerevisiae [Gurvitz 1997a]
- physiological function (cold intolerance of Decr?/? mice is due to failure in maintaining appropriate heat production at least partly due to failure of brown adipose tissue thermogenesis. Activation of lipolysis is attenuated despite of functional norepinephrine-signaling and inappropriate expression of genes contributing to thermogenesis in interscapular brown adipose rissue when the Decr?/? mice are exposed to cold); Mus musculus [Maekelae 2019]
- physiological function (dienoyl-CoA and NADPH bind to the 2,4-dienoyl-CoA reductase via a sequential kinetic mechanism with a random order of nucleotide and dienoyl-CoA addition. A proton transfer step is rate limiting for (2E,4E)-hexa-2,4-dienoyl-CoA substrate, addition of a phenyl ring to the diene in 5-phenyl-(2E,4E)-2,4-pentadienoyl-CoA results in the reversal of the rate-determining step. The chemical mechanism is stepwise where hydride transfer from NADPH occurs followed by protonation of the dienolate intermediate); Rattus norvegicus [Fillgrove 2001]
- physiological function (human mitochondrial 2,4-reductase functions in the beta-oxidation of unsaturated fatty acids. A yeast sps19D mutant expressing human 2,4-reductase ending with the native C-terminus cannot grow on petroselinic acid medium but can grow when the protein is extended with a peroxisomal targeting tripeptide, Ser-Lys-Leu); Homo sapiens [Gurvitz 1999]
- physiological function (in vitro, 4-cis-decenoyl-CoA is only degraded when the 2,4-dienoyl-CoA reductase step in linoleic acid degradation is not blocked by lack of NADPH); Candida tropicalis [Dommes 1983]
- physiological function (metabolism of unsaturated fatty acids occurs mainly in the mitochondria and the peroxisomes of the proximal tubule in the kidney); Rattus norvegicus [Yokota 1993]
- physiological function (the enzyme regulates lipid homeostasis in treatment-resistant prostate cancer); Homo sapiens [Blomme 2020]
- physiological function (the reductase does not seem to constitute a rate limiting step in the peroxisomal degradation of docosahexaenoic acid. The reduction of docosaheptaenoyl-CoA is severely decreased in the presence of albumin); Homo sapiens [De Nys 2001]
- physiological function (the removal of double bonds from odd-numbered carbons in arachidonic acid requires both NADPH-dependent 2,4-dienoyl-CoA reductase and delta 3,5,delta 2,4-dienoyl-CoA isomerase. One complete cycle of 5,8-14:2 and 5,8,11,14-20:4 beta-oxidation yields, respectively, 6-dodecenoic and 6,9,12-octadecatrienoic acids); Rattus norvegicus [Luthria 1995]

Expression:
- up-regulated (SPS19 is induced during sporulation in diploids. Under oleate induction conditions, SPS19 is transcribed via an oleate response element (ORE) independently of ploidy or sporulation.The SPS19 ORE is the binding target of the Pip2p and Oaf1p transcription factors); Saccharomyces cerevisiae [Gurvitz 1997b]
- up-regulated (expression is induced by growth on linoleic acid); Yarrowia lipolytica [Mizugaki 1985]
- up-regulated (expression is induced by growth on oleate); Saccharomyces cerevisiae [Gurvitz 1997a]
- up-regulated (expression is induced by growth on oleic acid); Candida tropicalis [Dommes 1983]
- up-regulated (expression of 2,4-dienoyl-CoA reductase is up-regulated in pancreas of alcohol-fed rats); Rattus norvegicus [Satoh 2013]

Localisation:
- mitochondrion; Rattus norvegicus, Bos taurus, Homo sapiens, Mus musculus [Clejan 1986, Osmundsen 1982, Kunau 1978, Hiltunen 1981, Borrebaek 1980a, Borrebaek 1980b, Koivuranta 1994, Mizugaki 1996, Fillgrove 1999, Yu 2005, Alphey 2005, Hiltunen 1993, Hiltunen 1991, Miinalainen 2009, Gurvitz 1999, Dommes 1982, Blomme 2020, Chu 2003, Maekelae 2019]
- peroxisome; Rattus norvegicus, Mus musculus, Homo sapiens, Saccharomyces cerevisiae [Dommes 1981, Mizugaki 1996, Hiltunen 1993, Hiltunen 1991, Miinalainen 2009, Luthria 1995, De Nys 2001, Kimura 1984, Gurvitz 1997a]
- peroxisome (peroxisome matrix); Mus musculus [Geisbrecht 1999a]
- peroxisome (sequence terminates in a consensus type-1 peroxisomal targeting signal. Recombinant PDCR is efficiently transported to the peroxisome lumen); Mus musculus [Geisbrecht 1999b]

Source tissue:
- brown adipose tissue; Mus musculus [Maekelae 2019]
- heart; Rattus norvegicus, Mus musculus [Hiltunen 1981, Miinalainen 2009, Hakkola 1993]
- kidney; Rattus norvegicus [Yokota 1993]
- liver; Rattus norvegicus, Bos taurus, Homo sapiens, Mus musculus [Clejan 1986, Osmundsen 1982, Dommes 1981, Kunau 1978, Kunau 1981, Hiltunen 1981, Borrebaek 1980a, Borrebaek 1980b, Koivuranta 1994, Mizugaki 1996, Hiltunen 1993, Hiltunen 1991, Miinalainen 2009, Li 2013, Luthria 1995, Dommes 1982, Hakkola 1993, Kimura 1984]
- liver (soluble tissue extract for the enzyme assays); Homo sapiens [Roe 1990]
- LNCaP cell; Homo sapiens [Blomme 2020]
- muscle; Mus musculus [Miinalainen 2009]
- muscle (soluble tissue extract for the enzyme assays); Homo sapiens [Roe 1990]
- pancreas; Rattus norvegicus [Satoh 2013]
- prostate gland; Homo sapiens [Blomme 2020]
- prostate gland cancer cell (castration-resistant prostate cancer); Homo sapiens [Blomme 2020]
- urine (source of the natural substrate 2-trans,4cis-decadienoylcarnitine); Homo sapiens [Roe 1990]

References:
[Clejan 1986] Clejan, S.; Schulz, H. Effect of growth hormone on fatty acid oxidation: growth hormone increases the activity of 2,4-dienoyl-CoA reductase in mitochondria (1986), Arch. Biochem. Biophys., 246, 820-828.
[Osmundsen 1982] Osmundsen, H.; Cervenka, J.; Bremer, J. A role for 2,4-enoyl-CoA reductase in mitochondrial beta-oxidation of polyunsaturated fatty acids. Effects of treatment with clofibrate on oxidation of polyunsaturated acylcarnitines by isolated rat liver mitochondria (1982), Biochem. J., 208, 749-757.
[Dommes 1981] Dommes, V.; Baumgart, C.; Kunau, W.H. Degradation of unsaturated fatty acids in peroxisomes. Existence of a 2,4-dienoyl-CoA reductase pathway (1981), J. Biol. Chem., 256, 8259-8262.
[Kunau 1978] Kunau, W.H.; Dommes, P. Degradation of unsaturated fatty acids. Identification of intermediates in the degradation of cis-4-decenoyl-CoA by extracts of beef-liver mitochondria (1978), Eur. J. Biochem., 91, 533-544.
[Kunau 1981] Kunau, W.H.; Dommes, V.; Dommes, P. Degradation of unsaturated fatty acids. 4-Enoyl-CoA reductase: purification, characterization and physiological function (1981), Prog. Lipid Res., 20, 327-330.
[Hiltunen 1981] Hiltunen, J.K.; Davis, E.J. Metabolism of pent-4-enoate in rat heart. Reduction of the double bond (1981), Biochem. J., 194, 427-432.
[Borrebaek 1980a] Borrebaek, B.; Osmundsen, H.; Christiansen, E.N.; Bremer, J. Increased 4-enoyl-CoA reductase activity in liver mitochondria of rats fed high-fed diets and its effect on fatty acid oxidation and the inhibitory action of pent-4-enoate (1980), FEBS Lett., 121, 23-24.
[Borrebaek 1980b] Borrebaek, B.; Osmundsen, H.; Bremer, J. In vivo induction of 4-enoyl-CoA reductase by clofibrate in liver mitochondria and its effect on pent-4-enoate metabolism (1980), Biochem. Biophys. Res. Commun., 93, 1173-1180.
[Roe 1990] Roe, C.R.; Millington, D.S.; Norwood, D.L.; Sprecher, H.; Mohammed, B.S.; Nada, M.; Schulz, H.; McVie, R. 2,4-Dienolyl-coenzyme A reductase deficiency: a possible new disorder of fatty acid oxidation (1990), J. Clin. Invest., 85, 1703-1707.
[Koivuranta 1994] Koivuranta, K.T.; Hakkola, E.H.; Hiltunen, J.K. Isolation and characterization of cDNA for human 120 kDa mitochondrial 2,4-dienoyl-coenzyme A reductase (1994), Biochem. J., 304, 787-792.
[Mizugaki 1996] Mizugaki, M.; Hirose, A.; Suzuki, H.; Miura, K.; Edo, K.; Tomioka, Y. Subcellular distribution of rat liver NADPH-2,4-dienoyl-CoA reductase (1996), Biol. Pharm. Bull., 19, 176-181.
[Fillgrove 1999] Fillgrove, K.L.; Anderson, V.E.; Mizugaki, M. Cloning, expression, and purification of the functional 2,4-dienoyl-CoA reductase from rat liver mitochondria (1999), Protein Expr. Purif., 17, 57-63.
[Geisbrecht 1999a] Geisbrecht, B.V.; Liang, X.; Morrell, J.C.; Schulz, H.; Gould, S.J. The mouse gene PDCR encodes a peroxisomal DELTA2, DELTA4-dienoyl-CoA reductase (1999), J. Biol. Chem., 274, 25814-25820.
[Yu 2005] Yu, W.; Chu, X.; Chen, G.; Li, D. Studies of human mitochondrial 2,4-dienoyl-CoA reductase (2005), Arch. Biochem. Biophys., 434, 195-200.
[Alphey 2005] Alphey, M.S.; Yu, W.; Byres, E.; Li, D.; Hunter, W.N. Structure and reactivity of human mitochondrial 2,4-dienoyl-CoA reductase: enzyme-ligand interactions in a distinctive short-chain reductase active site (2005), J. Biol. Chem., 280, 3068-3077.
[Robert 2005] Robert, J.; Marchesini, S.; Delessert, S.; Poirier, Y. Analysis of the beta-oxidation of trans-unsaturated fatty acid in recombinant Saccharomyces cerevisiae expressing a peroxisomal PHA synthase reveals the involvement of a reductase-dependent pathway (2005), BIOCHIM. BIOPHYS. ACTA, 1734, 169-177.
[Hiltunen 1993] Hiltunen, J.K.; Filppula, S.A.; Haeyrinen, H.M.; Koivuranta, K.T.; Hakkola, E.H. Peroxisomal beta-oxidation of polyunsaturated fatty acids (1993), Biochimie, 75, 175-182.
[Hiltunen 1991] Hiltunen, J.K. Peroxisomes and beta-oxidation of long-chain unsaturated carboxylic acids (1991), Scand. J. Clin. Lab. Invest. Suppl., 204, 33-46.
[Miinalainen 2009] Miinalainen, I.; Schmitz, W.; Huotari, A.; Autio, K.; Soininen, R.; Van Themaat, E.; Baes, M.; Herzig, K.; Conzelmann, E.; Hiltunen, J. Mitochondrial 2,4-dienoyl-CoA reductase deficiency in mice results in severe hypoglycemia with stress intolerance and unimpaired ketogenesis (2009), PLOS Genet., 5, e1000543.
[Satoh 2013] Satoh, M.; Haruta-Satoh, E.; Yamada, M.; Kado, S.; Nomura, F. Overexpression of hydroxymethylglutaryl CoA synthase 2 and 2,4-dienoyl-CoA reductase in rat pancreas following chronic alcohol consumption (2013), Pancreas, 42, 475-482.
[Li 2013] Li, T.P.; Zhu, R.G.; Dong, Y.P.; Liu, Y.H.; Li, S.H.; Chen, G. Effects of pectin pentaoligosaccharide from Hawthorn (Crataegus pinnatifida Bunge. var. Major) on the activity and mRNA levels of enzymes involved in fatty acid oxidation in the liver of mice fed a high-fat diet (2013), J. Agric. Food Chem., 61, 7599-7605.
[Luthria 1995] Luthria, D.; Baykousheva, S.; Sprecher, H. Double bond removal from odd-numbered carbons during peroxisomal beta-oxidation of arachidonic acid requires both 2,4-dienoyl-CoA reductase and DELTA3,5,DELTA2,4-dienoyl-CoA isomerase (1995), J. Biol. Chem., 270, 13771-13776 .
[Gurvitz 1999] Gurvitz, A.; Wabnegger, L.; Yagi, A.I.; Binder, M.; Hartig, A.; Ruis, H.; Hamilton, B.; Dawes, I.W.; Hiltunen, J.K.; Rottensteiner, H. Function of human mitochondrial 2,4-dienoyl-CoA reductase and rat monofunctional Delta3-Delta2-enoyl-CoA isomerase in beta-oxidation of unsaturated fatty acids (1999), Biochem. J., 344 Pt 3, 903-914 .
[Fillgrove 2001] Fillgrove, K.L.; Anderson, V.E. The mechanism of dienoyl-CoA reduction by 2,4-dienoyl-CoA reductase is stepwise observation of a dienolate intermediate (2001), Biochemistry, 40, 12412-12421 .
[De Nys 2001] De Nys, K.; Meyhi, E.; Mannaerts, G.P.; Fransen, M.; Van Veldhoven, P.P. Characterisation of human peroxisomal 2,4-dienoyl-CoA reductase (2001), Biochim. Biophys. Acta, 1533, 66-72 .
[Dommes 1982] Dommes, V.; Luster, W.; Cvetanovi?, M.; Kunau, W.H. Purification by affinity chromatography of 2,4-dienoyl-CoA reductases from bovine liver and Escherichia coli (1982), Eur. J. Biochem., 125, 335-341 .
[Hakkola 1993] Hakkola, E.H.; Hiltunen, J.K. The existence of two mitochondrial isoforms of 2,4-dienoyl-CoA reductase in the rat (1993), Eur. J. Biochem., 215, 199-204 .
[Yokota 1993] Yokota, S.; Tomioka, Y.; Suzuki, H.; Mizugaki, M. Immunocytochemical localization of delta 3, delta 2-enoyl-CoA isomerase and NADPH-dependent-2,4-dienoyl-CoA reductase in rat kidney (1993), Histochemistry, 99, 463-469 .
[Kimura 1984] Kimura, C.; Kondo, A.; Koeda, N.; Yamanaka, H.; Mizugaki, M. Studies on the metabolism of unsaturated fatty acids. XV. Purification and properties of 2,4-dienoyl-CoA reductase from rat liver peroxisomes (1984), J. Biochem., 96, 1463-1469 .
[Mizugaki 1985] Mizugaki, M.; Koeda, N.; Kondo, A.; Kimura, C.; Yamanaka, H. Studies on the metabolism of unsaturated fatty acids. XVI. Purification and general properties of 2,4-dienoyl-CoA reductase from Candida lipolytica (1985), J. Biochem., 97, 837-843 .
[Dommes 1983] Dommes, P.; Dommes, V.; Kunau, W.H. beta-Oxidation in Candida tropicalis. Partial purification and biological function of an inducible 2,4-dienoyl coenzyme A reductase (1983), J. Biol. Chem., 258, 10846-10852 .
[Gurvitz 1997a] Gurvitz, A.; Rottensteiner, H.; Kilpelaeinen, S.H.; Hartig, A.; Hiltunen, J.K.; Binder, M.; Dawes, I.W.; Hamilton, B. The Saccharomyces cerevisiae peroxisomal 2,4-dienoyl-CoA reductase is encoded by the oleate-inducible gene SPS19 (1997), J. Biol. Chem., 272, 22140-22147 .
[Geisbrecht 1999b] Geisbrecht, B.; Liang, X.; Morrell, J.; Schulz, H.; Gould, S. The mouse gene PDCR encodes a peroxisomal DELTA2,DELTA4-dienoyl-CoA reductase (1999), J. Biol. Chem., 274, 25814-25820 .
[Gurvitz 1997b] Gurvitz, A.; Rottensteiner, H.; Hiltunen, J.K.; Binder, M.; Dawes, I.W.; Ruis, H.; Hamilton, B. Regulation of the yeast SPS19 gene encoding peroxisomal 2,4-dienoyl-CoA reductase by the transcription factors Pip2p and Oaf1p beta-oxidation is dispensable for Saccharomyces cerevisiae sporulation in acetate medium (1997), Mol. Microbiol., 26, 675-685 .
[Blomme 2020] Blomme, A.; Ford, C.; Mui, E.; Patel, R.; Ntala, C.; Jamieson, L.; Planque, M.; McGregor, G.; Peixoto, P.; Hervouet, E.; Nixon, C.; Salji, M.; Gaughan, L.; Markert, E.; Repiscak, P.; Sumpton, D.; Blanco, G.; Lilla, S.; Kamphorst, J.; Graham, D.; Faulds, K 2,4-dienoyl-CoA reductase regulates lipid homeostasis in treatment-resistant prostate cancer (2020), Nat. Commun., 11, 2508 .
[Chu 2003] Chu, X.; Yu, W.; Chen, G.; Li, D. Expression, purification, and characterization of His-tagged human mitochondrial 2,4-dienoyl-CoA reductase (2003), Protein Expr. Purif., 31, 292-297 .
[Maekelae 2019] Maekelae, A.M.; Hohtola, E.; Miinalainen, I.J.; Autio, J.A.; Schmitz, W.; Niemi, K.J.; Hiltunen, J.K.; Autio, K.J. Mitochondrial 2,4-dienoyl-CoA reductase (Decr) deficiency and impairment of thermogenesis in mouse brown adipose tissue (2019), Sci. Rep., 9, 12038 .